Mucopolysaccharidosis, MPS-IV-A
Organism: Homo sapiens
Source: DisGeNet, disease

Members (2):
- GALNS, GLB1